M_PPM_mycolate___2_cyclopropanated_rings (cpd16247) in ModelSEED biochemistry

formula C89H170O14P2, charge -2, mass 1524.0

Synonyms: M_PPM_mycolate__2_cyclopropanated_rings

Formed in:
- mycolate (2 cyclopropanated rings) + M_Polyprenyl_mannose <=> H+ + M_PPM_mycolate___2_cyclopropanated_rings (rxn11359)
Consumed in:
- H+ + Trehalose 6-phosphate + M_PPM_mycolate___2_cyclopropanated_rings <=> M_Polyprenyl_mannose + M_trehalose_mycolate_phosphate_2_cyclopropanated_rings (rxn11364)